Reaction catalysed:
- deamido-NAD(+) + NH4(+) + ATP = AMP + diphosphate + NAD(+) + H(+)
Rhea reactions: deamido-NAD(+) + NH4(+) + ATP = AMP + diphosphate + NAD(+) + H(+) (RHEA:21188)
Pathways recorded on its proteins:
- Cofactor biosynthesis; NAD(+) biosynthesis; NAD(+) from deamido-NAD(+) (ammonia route) (291)

Swiss-Prot proteins (291 in 291 organisms):
- Aeropyrum pernix (strain ATCC 700893 / DSM 11879 / JCM 9820 / NBRC 100138 / K1): nadE (Q9YAI1)
- Aliivibrio fischeri (strain ATCC 700601 / ES114) (Vibrio fischeri): nadE (Q5DZX4)
- Aliivibrio fischeri (strain MJ11) (Vibrio fischeri): nadE (B5ETZ2)
- Aliivibrio salmonicida (strain LFI1238) (Vibrio salmonicida (strain LFI1238)): nadE (B6ERM8)
- Alkaliphilus metalliredigens (strain QYMF): nadE (A6TQC4)
- Alkaliphilus oremlandii (strain OhILAs) (Clostridium oremlandii (strain OhILAs)): nadE (A8MHN7)
- Archaeoglobus fulgidus (strain ATCC 49558 / DSM 4304 / JCM 9628 / NBRC 100126 / VC-16): nadE (O29262)
- Bacillus anthracis: nadE (Q81RP3)
- Bacillus anthracis (strain A0248): nadE (C3P7H9)
- Bacillus anthracis (strain CDC 684 / NRRL 3495): nadE (C3L5J1)
- Bacillus cereus (strain 03BB102): nadE (C1ERC2)
- Bacillus cereus (strain AH187): nadE (B7HND7)
- Bacillus cereus (strain AH820): nadE (B7JKI8)
- Bacillus cereus (strain ATCC 10987 / NRS 248): nadE (Q739R5)
- Bacillus cereus (strain ATCC 14579 / DSM 31 / CCUG 7414 / JCM 2152 / NBRC 15305 / NCIMB 9373 / NCTC 2599 / NRRL B-3711): nadE (Q81EI2)
- Bacillus cereus (strain B4264): nadE (B7HJC1)
- Bacillus cereus (strain G9842): nadE (B7ITB1)
- Bacillus cereus (strain Q1): nadE (B9IXY1)
- Bacillus cereus (strain ZK / E33L): nadE (Q63CG2)
- Bacillus cytotoxicus (strain DSM 22905 / CIP 110041 / 391-98 / NVH 391-98): nadE (A7GNW5)
- Bacillus licheniformis (strain ATCC 14580 / DSM 13 / JCM 2505 / CCUG 7422 / NBRC 12200 / NCIMB 9375 / NCTC 10341 / NRRL NRS-1264 / Gibson 46): nadE (Q65NN6)
- Bacillus mycoides (strain KBAB4) (Bacillus weihenstephanensis): nadE (A9VRQ8)
- Bacillus pumilus (strain SAFR-032): nadE (A8F9S0)
- Bacillus subtilis (strain 168): nadE (P08164)
- Bacillus thuringiensis (strain Al Hakam): nadE (A0RCZ8)
- Bacillus thuringiensis subsp. konkukian (strain 97-27): nadE (Q6HJW8)
- Bacillus velezensis (strain DSM 23117 / BGSC 10A6 / LMG 26770 / FZB42) (Bacillus amyloliquefaciens subsp. plantarum): nadE (A7Z159)
- Buchnera aphidicola subsp. Acyrthosiphon pisum (strain 5A): nadE (B8D8X4)
- Buchnera aphidicola subsp. Acyrthosiphon pisum (strain APS) (Acyrthosiphon pisum symbiotic bacterium): nadE (P57271)
- Buchnera aphidicola subsp. Acyrthosiphon pisum (strain Tuc7): nadE (B8D778)
- Buchnera aphidicola subsp. Schizaphis graminum (strain Sg): nadE (Q8K9W7)
- Burkholderia ambifaria (strain MC40-6): nadE (B1Z0R0)
- Burkholderia cenocepacia (strain ATCC BAA-245 / DSM 16553 / LMG 16656 / NCTC 13227 / J2315 / CF5610) (Burkholderia cepacia (strain J2315)): nadE (B4EIP2)
- Burkholderia cenocepacia (strain HI2424): nadE (A0B2Y5)
- Burkholderia lata (strain ATCC 17760 / DSM 23089 / LMG 22485 / NCIMB 9086 / R18194 / 383): nadE (Q39AM3)
- Burkholderia mallei (strain ATCC 23344): nadE (Q62CU8)
- Burkholderia mallei (strain NCTC 10229): nadE (A2RXU4)
- Burkholderia mallei (strain NCTC 10247): nadE (A3MF00)
- Burkholderia mallei (strain SAVP1): nadE (A1UW43)
- Burkholderia orbicola (strain AU 1054): nadE (Q1BQX0)
- Burkholderia orbicola (strain MC0-3): nadE (B1K5T6)
- Burkholderia pseudomallei (strain 1106a): nadE (A3P6S9)
- Burkholderia pseudomallei (strain 1710b): nadE (Q3JL79)
- Burkholderia pseudomallei (strain K96243): nadE (Q63K83)
- Campylobacter hominis (strain ATCC BAA-381 / DSM 21671 / CCUG 45161 / LMG 19568 / NCTC 13146 / CH001A): nadE (A7I243)
- Campylobacter jejuni (strain RM1221): nadE (Q5HUY2)
- Campylobacter jejuni subsp. doylei (strain ATCC BAA-1458 / RM4099 / 269.97): nadE (A7H439)
- Campylobacter jejuni subsp. jejuni serotype O:2 (strain ATCC 700819 / NCTC 11168): nadE (Q9PPB0)
- Campylobacter jejuni subsp. jejuni serotype O:23/36 (strain 81-176): nadE (A1VZF8)
- Campylobacter jejuni subsp. jejuni serotype O:6 (strain 81116 / NCTC 11828): nadE (A8FLM3)
- Carboxydothermus hydrogenoformans (strain ATCC BAA-161 / DSM 6008 / Z-2901): nadE (Q3ABX6)
- Chlorobaculum parvum (strain DSM 263 / NCIMB 8327) (Chlorobium vibrioforme subsp. thiosulfatophilum): nadE (B3QM51)
- Chlorobaculum tepidum (strain ATCC 49652 / DSM 12025 / NBRC 103806 / TLS) (Chlorobium tepidum): nadE (Q8KEX2)
- Chlorobium luteolum (strain DSM 273 / BCRC 81028 / 2530) (Pelodictyon luteolum): nadE (Q3B5D4)
- Chlorobium phaeobacteroides (strain BS1): nadE (B3ELE3)
- Chlorobium phaeobacteroides (strain DSM 266 / SMG 266 / 2430): nadE (A1BEN4)
- Chlorobium phaeovibrioides (strain DSM 265 / 1930) (Prosthecochloris vibrioformis (strain DSM 265)): nadE (A4SFG4)
- Citrobacter koseri (strain ATCC BAA-895 / CDC 4225-83 / SGSC4696): nadE (A8AHD1)
- Coprothermobacter proteolyticus (strain ATCC 35245 / DSM 5265 / OCM 4 / BT): nadE (B5Y8Q4)
- Corynebacterium efficiens (strain DSM 44549 / YS-314 / AJ 12310 / JCM 11189 / NBRC 100395): nadE (Q8FMS2)
- Corynebacterium glutamicum (strain ATCC 13032 / DSM 20300 / JCM 1318 / BCRC 11384 / CCUG 27702 / LMG 3730 / NBRC 12168 / NCIMB 10025 / NRRL B-2784 / 534): nadE (Q8NMN7)
- Corynebacterium glutamicum (strain R): nadE (A4QGT5)
- Cronobacter sakazakii (strain ATCC BAA-894) (Enterobacter sakazakii): nadE (A7MNW9)
- Deinococcus geothermalis (strain DSM 11300 / CIP 105573 / AG-3a): nadE (Q1IYR1)
- Deinococcus radiodurans (strain ATCC 13939 / DSM 20539 / JCM 16871 / CCUG 27074 / LMG 4051 / NBRC 15346 / NCIMB 9279 / VKM B-1422 / R1): nadE (Q9RYV5)
- Ectopseudomonas mendocina (strain ymp) (Pseudomonas mendocina): nadE (A4XS59)
- Enterobacter sp. (strain 638): nadE (A4W9K3)
- Enterococcus faecalis (strain ATCC 700802 / V583): nadE (Q830Y9)
- Erwinia tasmaniensis (strain DSM 17950 / CFBP 7177 / CIP 109463 / NCPPB 4357 / Et1/99): nadE (B2VEK0)
- Escherichia coli (strain 55989 / EAEC): nadE (B7L6L4)
- Escherichia coli (strain ATCC 8739 / DSM 1576 / NBRC 3972 / NCIMB 8545 / WDCM 00012 / Crooks): nadE (B1IPJ0)
- Escherichia coli (strain K12 / DH10B): nadE (B1XGK1)
- Escherichia coli (strain K12 / MC4100 / BW2952): nadE (C4ZZ96)
- Escherichia coli (strain K12): nadE (P18843)
- Escherichia coli (strain SE11): nadE (B6IBG0)
- Escherichia coli (strain SMS-3-5 / SECEC): nadE (B1LDZ1)
- Escherichia coli (strain UTI89 / UPEC): nadE (Q1RB54)
- Escherichia coli O127:H6 (strain E2348/69 / EPEC): nadE (B7USC1)
- Escherichia coli O139:H28 (strain E24377A / ETEC): nadE (A7ZMK7)
- Escherichia coli O157:H7: nadE (Q8XDZ9)
- Escherichia coli O157:H7 (strain EC4115 / EHEC): nadE (B5YQ27)
- Escherichia coli O17:K52:H18 (strain UMN026 / ExPEC): nadE (B7N576)
- Escherichia coli O1:K1 / APEC: nadE (A1ABS1)
- Escherichia coli O45:K1 (strain S88 / ExPEC): nadE (B7MAV1)
- Escherichia coli O6:H1 (strain CFT073 / ATCC 700928 / UPEC): nadE (Q8FH06)
- Escherichia coli O6:K15:H31 (strain 536 / UPEC): nadE (Q0TH90)
- Escherichia coli O7:K1 (strain IAI39 / ExPEC): nadE (B7NT37)
- Escherichia coli O8 (strain IAI1): nadE (B7M1F2)
- Escherichia coli O81 (strain ED1a): nadE (B7MVL9)
- Escherichia coli O9:H4 (strain HS): nadE (A8A0T1)
- Escherichia fergusonii (strain ATCC 35469 / DSM 13698 / CCUG 18766 / IAM 14443 / JCM 21226 / LMG 7866 / NBRC 102419 / NCTC 12128 / CDC 0568-73): nadE (B7LQ52)
- Exiguobacterium artemiae (strain DSM 17290 / CCUG 55495 / CIP 109462 / JCM 13490 / 255-15) (Exiguobacterium sibiricum): nadE (B1YJ94)
- Exiguobacterium sp. (strain ATCC BAA-1283 / AT1b): nadE (C4L5A2)
- Finegoldia magna (strain ATCC 29328 / DSM 20472 / WAL 2508) (Peptostreptococcus magnus): nadE (B0S1S2)
- Fusobacterium nucleatum subsp. nucleatum (strain ATCC 25586 / DSM 15643 / BCRC 10681 / CIP 101130 / JCM 8532 / KCTC 2640 / LMG 13131 / VPI 4355): nadE (Q8REA7)
- Geotalea uraniireducens (strain Rf4) (Geobacter uraniireducens): nadE (A5G7Y9)
- Halalkalibacterium halodurans (strain ATCC BAA-125 / DSM 18197 / FERM 7344 / JCM 9153 / C-125) (Bacillus halodurans): nadE (Q9KAK2)
- Halobacterium salinarum (strain ATCC 29341 / DSM 671 / R1): nadE (B0R6W9)
- Halobacterium salinarum (strain ATCC 700922 / JCM 11081 / NRC-1) (Halobacterium halobium): nadE (Q9HNM7)
- Helicobacter acinonychis (strain Sheeba): nadE (Q17X65)
- Helicobacter hepaticus (strain ATCC 51449 / 3B1): nadE (Q7VHF9)
- Helicobacter pylori (strain ATCC 700392 / 26695) (Campylobacter pylori): nadE (O25096)
- Helicobacter pylori (strain DSM 105292 / G27): nadE (B5ZA97)
- Helicobacter pylori (strain HPAG1): nadE (Q1CUH2)
- Helicobacter pylori (strain J99 / ATCC 700824) (Campylobacter pylori J99): nadE (Q9ZMB0)
- Helicobacter pylori (strain P12): nadE (B6JKQ6)
- Helicobacter pylori (strain Shi470): nadE (B2USG0)
- Hyperthermus butylicus (strain DSM 5456 / JCM 9403 / PLM1-5): nadE (A2BLB9)
- Lacticaseibacillus casei (strain BL23) (Lactobacillus casei): nadE (B3W8T2)
- Lacticaseibacillus paracasei (strain ATCC 334 / BCRC 17002 / CCUG 31169 / CIP 107868 / KCTC 3260 / NRRL B-441) (Lactobacillus paracasei): nadE (Q037P8)
- Lactiplantibacillus plantarum (strain ATCC BAA-793 / NCIMB 8826 / WCFS1) (Lactobacillus plantarum): nadE (Q88Z14)
- Lactobacillus gasseri (strain ATCC 33323 / DSM 20243 / BCRC 14619 / CIP 102991 / JCM 1131 / KCTC 3163 / NCIMB 11718 / NCTC 13722 / AM63): nadE (Q041J1)
- Lactobacillus johnsonii (strain CNCM I-12250 / La1 / NCC 533): nadE (Q74I36)
- Lactococcus lactis subsp. cremoris (strain MG1363): nadE (A2RL82)
- Lactococcus lactis subsp. cremoris (strain SK11): nadE (Q02Z86)
- Lactococcus lactis subsp. lactis (strain IL1403) (Streptococcus lactis): nadE (Q9CGJ4)
- Latilactobacillus sakei subsp. sakei (strain 23K) (Lactobacillus sakei subsp. sakei): nadE (Q38VA7)
- Leifsonia xyli subsp. xyli (strain CTCB07): nadE (Q6AER9)
- Levilactobacillus brevis (strain ATCC 367 / BCRC 12310 / CIP 105137 / JCM 1170 / LMG 11437 / NCIMB 947 / NCTC 947) (Lactobacillus brevis): nadE (Q03SX9)
- Ligilactobacillus salivarius (strain UCC118) (Lactobacillus salivarius): nadE (Q1WSR2)
- Limosilactobacillus fermentum (strain NBRC 3956 / LMG 18251) (Lactobacillus fermentum): nadE (B2GA98)
- Limosilactobacillus reuteri (strain DSM 20016) (Lactobacillus reuteri): nadE (A5VI81)
- Limosilactobacillus reuteri subsp. reuteri (strain JCM 1112) (Lactobacillus reuteri): nadE (B2G5Q7)
- Listeria innocua serovar 6a (strain ATCC BAA-680 / CLIP 11262): nadE (Q92CU3)
- Listeria monocytogenes serotype 4a (strain HCC23): nadE (B8DCC1)
- Listeria monocytogenes serotype 4b (strain CLIP80459): nadE (C1L207)
- Listeria monocytogenes serotype 4b (strain F2365): nadE (Q720Y0)
- Listeria monocytogenes serovar 1/2a (strain ATCC BAA-679 / EGD-e): nadE (Q8Y825)
- Listeria welshimeri serovar 6b (strain ATCC 35897 / DSM 20650 / CCUG 15529 / CIP 8149 / NCTC 11857 / SLCC 5334 / V8): nadE (A0AHK4)
- Lysinibacillus sphaericus (strain C3-41): nadE (B1HTT1)
- Malacoplasma penetrans (strain HF-2) (Mycoplasma penetrans): nadE (Q8EWK9)
- Mannheimia succiniciproducens (strain KCTC 0769BP / MBEL55E): nadE (Q65RB5)
- Mesoplasma florum (strain ATCC 33453 / NBRC 100688 / NCTC 11704 / L1) (Acholeplasma florum): nadE (Q6F0U4)
- Mesorhizobium japonicum (strain LMG 29417 / CECT 9101 / MAFF 303099) (Mesorhizobium loti (strain MAFF 303099)): nadE (Q988H0)
- Methanocaldococcus jannaschii (strain ATCC 43067 / DSM 2661 / JAL-1 / JCM 10045 / NBRC 100440) (Methanococcus jannaschii): nadE (Q58747)
- Methanococcoides burtonii (strain DSM 6242 / NBRC 107633 / OCM 468 / ACE-M): nadE (Q12V31)
- Methanococcus aeolicus (strain ATCC BAA-1280 / DSM 17508 / OCM 812 / Nankai-3): nadE (A6UUS4)
- Methanopyrus kandleri (strain AV19 / DSM 6324 / JCM 9639 / NBRC 100938): nadE (Q8TVH1)
- Methanoregula boonei (strain DSM 21154 / JCM 14090 / 6A8): nadE (A7IAS7)
- Methanosarcina acetivorans (strain ATCC 35395 / DSM 2834 / JCM 12185 / C2A): nadE (Q8TK88)
- Methanosarcina mazei (strain ATCC BAA-159 / DSM 3647 / Goe1 / Go1 / JCM 11833 / OCM 88) (Methanosarcina frisia): nadE (Q8PZP6)
- Methanothermobacter thermautotrophicus (strain ATCC 29096 / DSM 1053 / JCM 10044 / NBRC 100330 / Delta H) (Methanobacterium thermoautotrophicum): nadE (O27554)
- Mycobacteroides abscessus (strain ATCC 19977 / DSM 44196 / CCUG 20993 / CIP 104536 / JCM 13569 / NCTC 13031 / TMC 1543 / L948) (Mycobacterium abscessus): nadE (B1ME26)
- Mycoplasmoides genitalium (strain ATCC 33530 / DSM 19775 / NCTC 10195 / G37) (Mycoplasma genitalium): nadE (P47623)
- Mycoplasmoides pneumoniae (strain ATCC 29342 / M129 / Subtype 1) (Mycoplasma pneumoniae): nadE (P75216)
- Mycoplasmopsis pulmonis (strain UAB CTIP) (Mycoplasma pulmonis): nadE (Q98PU6)
- Nocardia farcinica (strain IFM 10152): nadE (Q5YRN0)
- Oceanobacillus iheyensis (strain DSM 14371 / CIP 107618 / JCM 11309 / KCTC 3954 / HTE831): nadE (Q8ET75)
- Paraburkholderia phytofirmans (strain DSM 17436 / LMG 22146 / PsJN) (Burkholderia phytofirmans): nadE (B2TDV9)
- Pectobacterium atrosepticum (strain SCRI 1043 / ATCC BAA-672) (Erwinia carotovora subsp. atroseptica): nadE (Q6D4H8)
- Pectobacterium carotovorum subsp. carotovorum (strain PC1): nadE (C6DFZ6)
- Pelodictyon phaeoclathratiforme (strain DSM 5477 / BU-1): nadE (B4SEZ8)
- Photobacterium profundum (strain SS9): nadE (Q6LIU7)
- Picrophilus torridus (strain ATCC 700027 / DSM 9790 / JCM 10055 / NBRC 100828 / KAW 2/3): nadE (Q6L0D1)
- Pseudoalteromonas translucida (strain TAC 125): nadE (Q3IF87)
- Pseudomonas aeruginosa (strain ATCC 15692 / DSM 22644 / CIP 104116 / JCM 14847 / LMG 12228 / 1C / PRS 101 / PAO1): nadE (Q9HUP3)
- Pseudomonas aeruginosa (strain LESB58): nadE (B7V1Y3)
- Pseudomonas aeruginosa (strain UCBPP-PA14): nadE (Q02F98)
- Pseudomonas entomophila (strain DSM 28517 / CCUG 61470 / CECT 7985 / L48): nadE (Q1I469)
- Pseudomonas fluorescens (strain Pf0-1): nadE (Q3KIW5)
- Pseudomonas paraeruginosa (strain DSM 24068 / PA7) (Pseudomonas aeruginosa (strain PA7)): nadE (A6VD32)
- Pseudomonas putida (strain ATCC 47054 / DSM 6125 / CFBP 8728 / NCIMB 11950 / KT2440): nadE (Q88DF6)
- Pseudomonas putida (strain ATCC 700007 / DSM 6899 / JCM 31910 / BCRC 17059 / LMG 24140 / F1): nadE (A5W9Q7)
- Pseudomonas putida (strain GB-1): nadE (B0KKX4)
- Pseudomonas putida (strain W619): nadE (B1J649)
- Pseudomonas savastanoi pv. phaseolicola (strain 1448A / Race 6) (Pseudomonas syringae pv. phaseolicola (strain 1448A / Race 6)): nadE (Q48NY2)
- Pseudomonas syringae pv. syringae (strain B728a): nadE (Q4ZYV8)
- Pseudomonas syringae pv. tomato (strain ATCC BAA-871 / DC3000): nadE (Q87VL4)
- Psychromonas ingrahamii (strain DSM 17664 / CCUG 51855 / 37): nadE (A1SZH7)
- Pyrobaculum aerophilum (strain ATCC 51768 / DSM 7523 / JCM 9630 / CIP 104966 / NBRC 100827 / IM2): nadE (Q8ZXL4)
- Pyrococcus abyssi (strain GE5 / Orsay): nadE (Q9V2A9)
- Pyrococcus furiosus (strain ATCC 43587 / DSM 3638 / JCM 8422 / Vc1): nadE (Q8U4I9)
- Pyrococcus horikoshii (strain ATCC 700860 / DSM 12428 / JCM 9974 / NBRC 100139 / OT-3): nadE (O57921)
- Rhizobium meliloti (strain 1021) (Ensifer meliloti) (Sinorhizobium meliloti): nadE (Q92TY6)
- Rhizobium rhizogenes (strain K84 / ATCC BAA-868) (Agrobacterium radiobacter): nadE (B9JNG1)
- Rhodococcus erythropolis (strain PR4 / NBRC 100887): nadE (C0ZXG7)
- Rhodococcus jostii (strain RHA1): nadE (Q0S2M9)
- Rhodococcus opacus (strain B4): nadE (C1B1N8)
- Saccharolobus solfataricus (strain ATCC 35092 / DSM 1617 / JCM 11322 / P2) (Sulfolobus solfataricus): nadE (Q97WN9)
- Salmonella agona (strain SL483): nadE (B5F7I4)
- Salmonella arizonae (strain ATCC BAA-731 / CDC346-86 / RSK2980): nadE (A9MFF4)
- Salmonella choleraesuis (strain SC-B67): nadE (Q57PX4)
- Salmonella dublin (strain CT_02021853): nadE (B5FJD0)
- Salmonella enteritidis PT4 (strain P125109): nadE (B5QWI3)
- Salmonella gallinarum (strain 287/91 / NCTC 13346): nadE (B5RAZ4)
- Salmonella heidelberg (strain SL476): nadE (B4TGE8)
- Salmonella newport (strain SL254): nadE (B4T4K7)
- Salmonella paratyphi A (strain AKU_12601): nadE (B5BA65)
- Salmonella paratyphi A (strain ATCC 9150 / SARB42): nadE (Q5PHB6)
- Salmonella paratyphi B (strain ATCC BAA-1250 / SPB7): nadE (A9N269)
- Salmonella paratyphi C (strain RKS4594): nadE (C0Q6X4)
- Salmonella schwarzengrund (strain CVM19633): nadE (B4TUC9)
- Salmonella typhi: nadE (Q8Z6G6)
- Salmonella typhimurium (strain LT2 / SGSC1412 / ATCC 700720): nadE (Q8ZPU5)
- Shewanella amazonensis (strain ATCC BAA-1098 / SB2B): nadE (A1S5V3)
- Shewanella baltica (strain OS155 / ATCC BAA-1091): nadE (A3D5M3)
- Shewanella baltica (strain OS185): nadE (A6WPH7)
- Shewanella baltica (strain OS195): nadE (A9L564)
- Shewanella baltica (strain OS223): nadE (B8E735)
- Shewanella denitrificans (strain OS217 / ATCC BAA-1090 / DSM 15013): nadE (Q12PA8)
- Shewanella frigidimarina (strain NCIMB 400): nadE (Q084C2)
- Shewanella halifaxensis (strain HAW-EB4): nadE (B0TK55)
- Shewanella oneidensis (strain ATCC 700550 / JCM 31522 / CIP 106686 / LMG 19005 / NCIMB 14063 / MR-1): nadE (Q8EFF2)
- Shewanella pealeana (strain ATCC 700345 / ANG-SQ1): nadE (A8H3E4)
- Shewanella piezotolerans (strain WP3 / JCM 13877): nadE (B8CNP2)
- Shewanella putrefaciens (strain CN-32 / ATCC BAA-453): nadE (A4Y7T2)
- Shewanella sediminis (strain HAW-EB3): nadE (A8FU90)
- Shewanella sp. (strain W3-18-1): nadE (A1RIQ6)
- Shewanella woodyi (strain ATCC 51908 / MS32): nadE (B1KJ47)
- Shigella boydii serotype 18 (strain CDC 3083-94 / BS512): nadE (B2U3C0)
- Shigella boydii serotype 4 (strain Sb227): nadE (Q321N2)
- Shigella dysenteriae serotype 1 (strain Sd197): nadE (Q32G79)
- Shigella flexneri: nadE (Q83RG5)
- Shigella flexneri serotype 5b (strain 8401): nadE (Q0T4U8)
- Shigella sonnei (strain Ss046): nadE (Q3Z287)
- Sodalis glossinidius (strain morsitans): nadE (Q2NRT4)
- Staphylococcus aureus (strain COL): nadE (Q5HEK9)
- Staphylococcus aureus (strain JH1): nadE (A6U318)
- Staphylococcus aureus (strain JH9): nadE (A5IU80)
- Staphylococcus aureus (strain MRSA252): nadE (Q6GFE4)
- Staphylococcus aureus (strain MSSA476): nadE (Q6G820)
- Staphylococcus aureus (strain MW2): nadE (P65507)
- Staphylococcus aureus (strain Mu3 / ATCC 700698): nadE (A7X442)
- Staphylococcus aureus (strain Mu50 / ATCC 700699): nadE (P65506)
- Staphylococcus aureus (strain N315): nadE (P99150)
- Staphylococcus aureus (strain NCTC 8325 / PS 47): nadE (Q2G236)
- Staphylococcus aureus (strain Newman): nadE (A6QIE0)
- Staphylococcus aureus (strain USA300 / TCH1516): nadE (A8Z2S7)
- Staphylococcus aureus (strain USA300): nadE (Q2FFI3)
- Staphylococcus aureus (strain bovine RF122 / ET3-1): nadE (Q2YU60)
- Staphylococcus epidermidis (strain ATCC 12228 / FDA PCI 1200): nadE (Q8CNP1)
- Staphylococcus epidermidis (strain ATCC 35984 / DSM 28319 / BCRC 17069 / CCUG 31568 / BM 3577 / RP62A): nadE (Q5HN23)
- Staphylococcus haemolyticus (strain JCSC1435): nadE (Q4L7M6)
- Staphylococcus saprophyticus subsp. saprophyticus (strain ATCC 15305 / DSM 20229 / NCIMB 8711 / NCTC 7292 / S-41): nadE (Q49YV6)
- Staphylothermus marinus (strain ATCC 43588 / DSM 3639 / JCM 9404 / F1): nadE (A3DP41)
- Streptococcus agalactiae serotype III (strain NEM316): nadE (Q8E771)
- Streptococcus agalactiae serotype Ia (strain ATCC 27591 / A909 / CDC SS700): nadE (Q3K383)
- Streptococcus agalactiae serotype V (strain ATCC BAA-611 / 2603 V/R): nadE (Q8E1Q7)
- Streptococcus equi subsp. equi (strain 4047): nadE (C0M795)
- Streptococcus equi subsp. zooepidemicus (strain H70): nadE (C0MGX1)
- Streptococcus equi subsp. zooepidemicus (strain MGCS10565): nadE (B4U4I9)
- Streptococcus gordonii (strain Challis / ATCC 35105 / BCRC 15272 / CH1 / DL1 / V288): nadE (A8AVT9)
- Streptococcus mutans serotype c (strain ATCC 700610 / UA159): nadE (Q8CWY4)
- Streptococcus pneumoniae (strain 70585): nadE (C1C818)
- Streptococcus pneumoniae (strain ATCC 700669 / Spain 23F-1): nadE (B8ZKX7)
- Streptococcus pneumoniae (strain ATCC BAA-255 / R6): nadE (P65509)
- Streptococcus pneumoniae (strain CGSP14): nadE (B2IQN8)
- Streptococcus pneumoniae (strain Hungary19A-6): nadE (B1ICL9)
- Streptococcus pneumoniae (strain JJA): nadE (C1CF07)
- Streptococcus pneumoniae (strain P1031): nadE (C1CLC7)
- Streptococcus pneumoniae (strain Taiwan19F-14): nadE (C1CQT7)
- Streptococcus pneumoniae serotype 19F (strain G54): nadE (B5E5S7)
- Streptococcus pneumoniae serotype 2 (strain D39 / NCTC 7466): nadE (Q04JT1)
- Streptococcus pneumoniae serotype 4 (strain ATCC BAA-334 / TIGR4): nadE (P65508)
- Streptococcus pyogenes serotype M1: nadE (Q99YK9)
- Streptococcus pyogenes serotype M18 (strain MGAS8232): nadE (Q8NZY8)
- Streptococcus pyogenes serotype M2 (strain MGAS10270): nadE (Q1JFM0)
- Streptococcus pyogenes serotype M3 (strain ATCC BAA-595 / MGAS315): nadE (P0DC64)
- Streptococcus pyogenes serotype M3 (strain SSI-1): nadE (P0DC65)
- Streptococcus pyogenes serotype M5 (strain Manfredo): nadE (A2RD51)
- Streptococcus pyogenes serotype M6 (strain ATCC BAA-946 / MGAS10394): nadE (Q5XAM5)
- Streptococcus sanguinis (strain SK36): nadE (A3CPY9)
- Streptococcus suis (strain 05ZYH33): nadE (A4VX00)
- Streptococcus suis (strain 98HAH33): nadE (A4W3A3)
- Streptococcus thermophilus (strain ATCC BAA-250 / LMG 18311): nadE (Q5M652)
- Streptococcus thermophilus (strain ATCC BAA-491 / LMD-9): nadE (Q03MI7)
- Streptococcus thermophilus (strain CNRZ 1066): nadE (Q5M1L1)
- Streptococcus uberis (strain ATCC BAA-854 / 0140J): nadE (B9DV66)
- Streptomyces coelicolor (strain ATCC BAA-471 / A3(2) / M145): nadE (Q9RJM5)
- Stutzerimonas stutzeri (strain A1501) (Pseudomonas stutzeri): nadE (A4VKK4)
- Sulfolobus acidocaldarius (strain ATCC 33909 / DSM 639 / JCM 8929 / NBRC 15157 / NCIMB 11770): nadE (Q4JCP0)
- Sulfurisphaera tokodaii (strain DSM 16993 / JCM 10545 / NBRC 100140 / 7) (Sulfolobus tokodaii): nadE (Q96YL5)
- Syntrophomonas wolfei subsp. wolfei (strain DSM 2245B / Goettingen): nadE (Q0AX10)
- Thermococcus kodakarensis (strain ATCC BAA-918 / JCM 12380 / KOD1) (Pyrococcus kodakaraensis (strain KOD1)): nadE (Q5JJ65)
- Thermococcus sibiricus (strain DSM 12597 / MM 739): nadE (C6A5B5)
- Thermoplasma acidophilum (strain ATCC 25905 / DSM 1728 / JCM 9062 / NBRC 15155 / AMRC-C165): nadE (Q9HJR8)
- Thermoplasma volcanium (strain ATCC 51530 / DSM 4299 / JCM 9571 / NBRC 15438 / GSS1): nadE (Q979W4)
- Thermotoga maritima (strain ATCC 43589 / DSM 3109 / JCM 10099 / NBRC 100826 / MSB8): nadE1 (Q9WZB3)
- Thermotoga neapolitana (strain ATCC 49049 / DSM 4359 / NBRC 107923 / NS-E): nadE (B9KAZ2)
- Trichlorobacter lovleyi (strain ATCC BAA-1151 / DSM 17278 / SZ) (Geobacter lovleyi): nadE (B3E4K8)
- Tropheryma whipplei (strain TW08/27) (Whipple's bacillus): nadE (Q83HW8)
- Tropheryma whipplei (strain Twist) (Whipple's bacillus): nadE (Q83GA8)
- Vibrio atlanticus (strain LGP32) (Vibrio splendidus (strain Mel32)): nadE (B7VQP3)
- Vibrio campbellii (strain ATCC BAA-1116): nadE (A7N654)
- Vibrio cholerae serotype O1 (strain ATCC 39315 / El Tor Inaba N16961): nadE (Q9KMW1)
- Vibrio cholerae serotype O1 (strain ATCC 39541 / Classical Ogawa 395 / O395): nadE (A5EYT7)
- Vibrio cholerae serotype O1 (strain M66-2): nadE (C3LUM7)
- Vibrio parahaemolyticus serotype O3:K6 (strain RIMD 2210633): nadE (Q87J41)
- Vibrio vulnificus (strain CMCP6): nadE (Q8D3T7)
- Vibrio vulnificus (strain YJ016): nadE (Q7MFB0)
- Wolinella succinogenes (strain ATCC 29543 / DSM 1740 / CCUG 13145 / JCM 31913 / LMG 7466 / NCTC 11488 / FDC 602W) (Vibrio succinogenes): nadE (Q7MAJ5)

This is EC 6.3.1.5, NAD(+) synthase.
Other names: NAD(+) synthetase
Class: Ligases (EC 6.-.-.-) > Forming carbon-nitrogen bonds (EC 6.3.-.-) > Acid--ammonia (or amine) ligases (amide synthases) (EC 6.3.1.-)
Comments:
- L-glutamine also acts, more slowly, as amido-donor (cf. EC 6.3.5.1).
